Target: SLC25A5
Organism: Homo sapiens
Identifier: P05141
Protein name: ADP/ATP translocase 2

Regulation collected from pathway and interaction resources:
- MAP3K1 (Mitogen-activated protein kinase kinase kinase 1) acts on SLC25A5 [PhosphoPoint, SPIKE; PMID 14743216, 17145710]
- MAP3K3 (Mitogen-activated protein kinase kinase kinase 3) acts on SLC25A5 [PhosphoPoint, SPIKE; PMID 14743216, 17145710]
- NFIA (Nuclear factor 1 A-type) acts on SLC25A5 [SPIKE; PMID 12777383, 15096217]
- PAK6 (Serine/threonine-protein kinase PAK 6) activates SLC25A5 [REACH, SIGNOR, Sparser; PMID 32194820, 33585187]
- RIPK1 (Receptor-interacting serine/threonine-protein kinase 1) acts on SLC25A5 [PhosphoPoint, SPIKE; PMID 14743216, 17145710]
- RIPK3 (Receptor-interacting serine/threonine-protein kinase 3) acts on SLC25A5 [PhosphoPoint, SPIKE; PMID 14743216, 17145710]
- Signalling regulators without a cited paper, each activates SLC25A5: PPID [KEGG-MEDICUS]
- SP1 (Transcription factor Sp1) induces transcription of SLC25A5 [ExTRI, GEREDB, HOCOMOCO, NFIRegulomeDB, PAZAR, DoRothEA confidence A; PMID 10393330, 10446910, 10449239, 10657244, 11683873, 8702555]
- DAND5 (DAN domain family member 5) regulates transcription of SLC25A5 [PAZAR; PMID 12777383]
- Transcription factors without a cited paper, each induces transcription of SLC25A5: NFIA [ARACNe-GTEx, PAZAR, TFactS, DoRothEA confidence D]
- hsa-miR-636 targets the mRNA of SLC25A5 [miRTarBase; PMID 23306701]
- Phosphorylation at Thr107 by PAK6 [REACH, SIGNOR, Sparser; PMID 32194820, 33585187]
- Binding partners, no direction known: NFKBIA [HPRD, SPIKE; PMID 11287411, 14743216, 17145710]

Intercellular roles and location: intracellular, receptor, transmembrane, transmembrane predicted